A model for ATF3 action during S
TLR4 Mediates Pneumolysin-Induced ATF3 Expression through the JNK/p38 Pathway in Streptococcus pneumoniae-Infected RAW 264.7 Cells. Cuong Thach Nguyen, et al. Mol Cells. 2015 Jan 31;38(1):58-64. PMC4314132, F6

A model for ATF3 action during S. pneumoniae infection. During pneumococcal infection, PLY seems to interact with TLR4 and activates ATF3 via the TLR4/MAPK signaling pathway, which stimulates formation of an ATF3 complex with c-Jun, and this complex binds to promoters of cytokines (TNF-α, IL-1β, IFN-γ), resulting in enhanced cytokine production.

Candidate Homo sapiens genes, from OCR of the figure and alias matching: MAPK13, MAPK10, MAPK11, JUN, MAPK9, MAPK14, MAPK12, MAPK8, ATF3
